ywfI
Bacillus subtilis 168, DBTBS 4.1

Genes
Genes Synonyms Direction Genome position Function COG ID
ywfI ipa-87r + 3866611..3867360 COG3253S

Operon evidence: Genome analysis
Reference: Presecan E, et al. (1997)

Promoters

No Data

Terminator

Terminator sequence Absolute position Position from stop codon Free energy [kcal/mol] Downstream of
CCCCTCCCGCCCTATCCGGCGGGAGTTTTTCAATTCTCCT
     >>>>>>      <<<<<<
3867369..3867386
9..26
-14.0
ywfI
